Regulatory pathways of PD-L1 via deubiquitination
Emerging therapeutic frontiers in cancer: insights into posttranslational modifications of PD-1/PD-L1 and regulatory pathways. Rong Wang, et al. Exp Hematol Oncol. 2024;13(NA). PMC11040904, F4

Regulatory pathways of PD-L1 via deubiquitination. The deubiquitination of PD-L1 involves a family of ubiquitin-specific proteases (USPs), namely, USP2, USP5, USP7, USP8, USP9X, USP20, USP22, USP28, and USP51, along with CSN5, UCHL1, OTUB1, and microRNAs (miR-199a-5p and miR-328-3p). Positive regulatory interactions are denoted by black arrows

Automatic matches of the figure's words to Homo sapiens gene names (unchecked): APC, OTUB1, PDIA6, USP22, USP8, USP51, USP7, TINCR, USP5, USP9X, USP2, USP20, USP18, UCHL1
